YNCJ0001C (SGD:S000006743)
GO-CAM causal activity model. Organism: Saccharomyces cerevisiae S288C.

Annotated activities:
- YNCJ0001C acts in translational elongation [curator inference: PMID 9023104]
- YNCJ0001C has triplet codon-amino acid adaptor activity [match to sequence model: PMID 9023104]
Other statements:
- YNCJ0001C (located in cytosol) [curator inference: PMID 9023104]